Ortholog: aromatic amino acid N-acyltransferase
KEGG ortholog K29110
Symbol: tyzA
EC: 2.3.1.339
